MetaCyc pathway: hypoglycin biosynthesis

17 reactions in ModelSEED biochemistry, ordered through shared intermediates.

1. rxn25411 | RXN-9167.c | 2-Oxobutyrate => 5-hydroxy-2-oxopentanoate | dG'0 -34.6 +/- 1.0 kcal/mol (Group contribution)
2. rxn25412 | RXN-9168.c | 5-hydroxy-2-oxopentanoate <=> H2O + 2-keto-4-pentenoate | dG'0 0.1 +/- 0.5 kcal/mol (eQuilibrator)
3. rxn25413 | RXN-9169.c | 2-keto-4-pentenoate <=> 2 H+ + 2-oxopenta-3,4-dienoate | EC 1.-.-.-
4. rxn25414 | RXN-9170.c | 2-oxopenta-3,4-dienoate <=> 2-(2-methylidenecyclopropyl)-2-oxoacetate
5. rxn25415 | RXN-9171.c | H2O + Acetyl-CoA + 2-(2-methylidenecyclopropyl)-2-oxoacetate <=> CoA + H+ + 2-hydroxy-2-(2-methylidenecyclopropyl)butanedioic acid | EC 2.3.-.-; dG'0 5.8 +/- 0.7 kcal/mol (eQuilibrator)
6. rxn25416 | RXN-9172.c | 2-hydroxy-2-(2-methylidenecyclopropyl)butanedioic acid <=> 2-hydroxy-3-(2-methylidenecyclopropyl)butanedioic acid | EC 5.-.-.-; dG'0 1.8 +/- 0.2 kcal/mol (eQuilibrator)
7. rxn25417 | RXN-9173.c | 2-hydroxy-3-(2-methylidenecyclopropyl)butanedioic acid => 2 H+ + 2-(2-methylidenecyclopropyl)-3-oxobutanedioic acid | dG'0 -7.1 +/- 0.5 kcal/mol (eQuilibrator)
8. rxn25418 | RXN-9174.c | H+ + 2-(2-methylidenecyclopropyl)-3-oxobutanedioic acid => CO2 + 2-methylene-alpha-oxocyclopropanepropanoic acid | EC 4.1.1.-
9. rxn25419 | RXN-9175.c | L-Alanine + 2-methylene-alpha-oxocyclopropanepropanoic acid <=> Pyruvate + L-Hypoglycin | EC 2.6.1.-; dG'0 1.7 +/- 0.5 kcal/mol (eQuilibrator)
10. rxn25402 | RXN-9157.c | GSH + L-Hypoglycin <=> Cys-Gly + Hypoglycine B | EC 2.3.2.2; dG'0 0.3 +/- 0.3 kcal/mol (eQuilibrator)
11. rxn43798 | unnamed reaction | NH3 + 2-Oxobutyrate => H2O + 2-iminobutanoate | EC 3.5.99.10
12. rxn45899 | unnamed reaction | L-Threonine <=> H2O + 2-Aminobut-2-enoate
13. rxn47659 | unnamed reaction | 2-Aminobut-2-enoate => 2-iminobutanoate
14. rxn25432 | RXN-9189.c | alpha-(Methylenecyclopropyl)glycine => 2-(2-methylidenecyclopropyl)-2-oxoacetate | EC 2.6.1.-
15. rxn44271 | unnamed reaction | H+ + Aminated-Amine-Donors + 2-(2-methylidenecyclopropyl)-2-oxoacetate <=> alpha-(Methylenecyclopropyl)glycine + Deaminated-Amine-Donors
16. rxn43991 | unnamed reaction | Acceptor + 2-hydroxy-3-(2-methylidenecyclopropyl)butanedioic acid <=> 2-(2-methylidenecyclopropyl)-3-oxobutanedioic acid + Donor-H2
17. rxn48215 | unnamed reaction | Acceptor + 2-keto-4-pentenoate <=> 2-oxopenta-3,4-dienoate + Donor-H2

Classes: Secondary Metabolite Biosynthesis